Pathway figure: Network view depicting hub metabolites, their associated miRNAs, and the target genes within the corresponding metabolic pathway
Paper: miRNAome-metabolome wide association study reveals effects of miRNA regulation in eosinophilia and airflow obstruction in childhood asthma. Rinku Sharma, et al. eBioMedicine. 2025 Feb;112(NA). PMC11750448, F4
Possible Homo sapiens genes, matched automatically to the figure's text: CYP2C8, GADL1, GGT7, GATM, BAAT, GAD1, CYP2E1

Caption: A network view depicting hub metabolites, their associated miRNAs, and the target genes within the corresponding metabolic pathway. In mediation analysis, five metabolites and their associated miRNAs (N = 59) showed a significant mediation effect on all three asthma outcomes—peripheral blood eosinophilia, AHR, and airflow obstruction—at a 5% FDR. The network view also integrates the genes targeted by the associated miRNAs within the metabolomic pathways of the respective metabolites
